Organism: Mus musculus
Source: CORUM 5.0

Subunits:
- Cbl
- Pik3cd
- Pik3r1

Complex: Cbl-Pik3cd-Pik3r1 complex